MNXR106332: O antigen x20 ligase periplasm

Reaction: undecaprenyl diphosphate (MNXM1364680) + O-antigen-x20-core-oligosaccharide-lipid-A (MNXM147525) = Undecaprenyl-diphosphate-O-antigene-20x (MNXM148547) + Core oligosaccharide lipid A (MNXM47647)
Not balanced or not checked.

The same reaction in each source database:
- BiGG udcdp20OagLpp (O antigen x20 ligase periplasm): H+ + Undecaprenyl diphosphate + O-antigen-x20-core-oligosaccharide-lipid-A = Core oligosaccharide lipid A + Undecaprenyl-diphosphate-O-antigene-20x
